SynGO synapse annotation of P2rx2
GO-CAM causal activity model. Organism: Rattus norvegicus.
Rationale: The paper defines pharmacological finger print to implicate P2Y receptors in modulation of transmitter release. Selected figures independently show subcellular fractionation/western blotting and immunocytochemical staining of isolated synaptosomes. Using commercial antibodies characterized for selective signal upon recombinant expression of cDNA the authors evidence both pre (Figure 5C) and post (6B) synaptic localization. 27/10/2017 Pim - The functional data shown in Figs.1-3 is not specific at the gene paralog level. Gene level involvement is inferred from the integration of gene expression data that assumes that the effects shown with non-specific pharmacological tools are mediated by the gene with the highest expression. - I agree to making this BP annotation w/o direct gene level intervention to capture the involvement of purinergic receptors at the synapse. - Two annotations will be made in this phase of the project relating to the data in Fig.3 ('regulation of presynaptic cytosolic calcium levels (GO:0099509)') and in Fig.1-2 ('regulation of SV exocytosis') - The signaling role of the receptors ('purinergic receptor signaling pathway (GO:0035587)') will be implemented in next phase of the project.. Experimental description: Materials and methods: Male Wistar (6-8 weeks of age 140-160g; Harlan Iberica, Barcelona, Spain) were used throughout this study.......
Gene products: P2rx2

Annotated activities:
1. activity of P2rx2 [cell fractionation, genetically encoded fluorescent electrophysiology assay, immunodetection assay, pharmacological assay, qualitative western immunoblotting, wide-field fluorescence microscopy: PMID 16000618]
   part of: regulation of synaptic vesicle exocytosis (occurs in glutamatergic synapse (part of hippocampal formation)) [PMID 16000618]